L-leucine biosynthesis in Zygosaccharomyces bailii

Class: Amino-acid biosynthesis

Sub-pathway: L-leucine from 3-methyl-2-oxobutanoate
Step 3 of 4: 3-isopropylmalate dehydrogenase, gene LEU2, UniProt Q9P3Y0, EC 1.1.1.85
  (2R,3S)-3-isopropylmalate + NAD(+) = 4-methyl-2-oxopentanoate + CO2 + NADH [RHEA:32271]
  Cofactors: Mg(2+), Mn(2+)
  Location: Cytoplasm
  Function: Catalyzes the oxidation of 3-carboxy-2-hydroxy-4-methylpentanoate (3-isopropylmalate) to 3-carboxy-4-methyl-2-oxopentanoate. The product decarboxylates to 4-methyl-2 oxopentanoate.
